Gluconeogenesis in Dinoroseobacter shibae (strain DSM 16493 / NCIMB 14021 / DFL 12)

Class: Carbohydrate biosynthesis

Member: Phosphoenolpyruvate carboxykinase (ATP), gene pckA (Dshi_0213), UniProt A8LLF2, EC 4.1.1.49
  oxaloacetate + ATP = phosphoenolpyruvate + ADP + CO2 [RHEA:18617]
  Cofactors: Mn(2+)
  Location: Cytoplasm
  Evidence for the pathway: by sequence model
Member: Triosephosphate isomerase, gene tpiA (Dshi_2078), UniProt A8LPW1, EC 5.3.1.1
  D-glyceraldehyde 3-phosphate = dihydroxyacetone phosphate [RHEA:18585]
  Location: Cytoplasm
  Evidence for the pathway: by sequence model
